# Phosphatase ybjI (ybjI, b0844, UniProt P75809)

Organism: Escherichia coli K-12 MG1655
EC: 3.1.3.104
Location: Cytoplasmic
General function: Involved in catalytic activity
Specific function: Catalyzes the dephosphorylation of the artificial chromogenic substrate p-nitrophenyl phosphate (pNPP) and of the natural substrates FMN and beta-glucose 1-phosphate

## Reactions
5-Amino-6-(5'-phosphoribitylamino)uracil + Water => Phosphate + 5-Amino-6-ribitylamino uracil

## Metabolites
5-Amino-6-(5'-phosphoribitylamino)uracil; 5-Amino-6-ribitylamino uracil; Flavin Mononucleotide; Phosphate; Riboflavin; Water

## Gene Ontology
Function: catalytic activity; hydrolase activity
Process: metabolic process

## References
PMID 9278503, PMID 10493123, PMID 16738553, PMID 15808744, PMID 8905232